Complex: Secretin receptor
Species: Homo sapiens
Database: CORUM
Description: Secretin (SCT) was firstly discovered as a gut peptide hormone in stimulating pancreatic secretion, SCT and its receptor (SCTR) are widely expressed in different brain regions, where they exert multiple cellular functions including neurotransmission, gene expression regulation, neurogenesis, and neural protection. As all these neural functions ultimately can affect behaviors, it is hypothesized that SCT controls multiple behavioral paradigms (PMID: 24904528).
Synonyms: SCTR homodimer
Functions: G protein-coupled receptor activity; digestion; regulation of blood pressure; secretin receptor activity; membrane; lipid catabolic process; calcium-mediated signaling; cAMP-mediated signaling; neurogenesis; pancreatic juice secretion; social behavior; multicellular organismal-level water homeostasis
Drugs: Secretin activates the secretin receptor (PMID: 24904528).
Cell line: COS-1 cells
Purification: bioluminescence resonance energy transfer
Reference: PMID 28368447

Subunits (1):
- SCTR (secretin receptor): Secretin receptor; 2 copies
